iKS1317 (BioModels BIOMD0000001087): genome-scale metabolic model of an unnamed organism

The model has 2119 reactions, 1581 metabolites and 1312 genes. Metabolites by compartment: cytoplasm 1368, extracellular 213.
The model assigns no subsystems; reactions are grouped by the KEGG pathway of their KEGG reaction, so a group may be only a fragment of its pathway.

Subsystems (reactions, genes):
- Reactions with no subsystem: 574, 365
- Transport reactions: 266, 301
- Exchange and demand reactions: 232, 0
- Glycerophospholipid metabolism: 136, 20
- Purine metabolism: 88, 87
- Fatty acid biosynthesis: 85, 53
- Glycine, serine and threonine metabolism: 50, 48
- Pyrimidine metabolism: 49, 38
- Porphyrin and chlorophyll metabolism: 43, 31
- Arginine and proline metabolism: 38, 48
- Fatty acid degradation: 32, 30
- Cysteine and methionine metabolism: 30, 33
- Glyoxylate and dicarboxylate metabolism: 29, 60
- Valine, leucine and isoleucine degradation: 27, 44
- Alanine, aspartate and glutamate metabolism: 26, 36
- Amino sugar and nucleotide sugar metabolism: 26, 35
- Pyruvate metabolism: 26, 49
- Inositol phosphate metabolism: 26, 16
- Methane metabolism: 24, 33
- Pentose phosphate pathway: 24, 37
- Carbon fixation pathways in prokaryotes: 24, 46
- Valine, leucine and isoleucine biosynthesis: 24, 20
- Glycerolipid metabolism: 23, 18
- Pantothenate and CoA biosynthesis: 23, 16
- Glycolysis / Gluconeogenesis: 21, 44
- Aminoacyl-tRNA biosynthesis: 21, 27
- Carbon fixation in photosynthetic organisms: 20, 27
- Pentose and glucuronate interconversions: 20, 11
- Phenylalanine, tyrosine and tryptophan biosynthesis: 20, 31
- Fatty acid elongation: 19, 8
- Nicotinate and nicotinamide metabolism: 19, 17
- Propanoate metabolism: 18, 41
- Galactose metabolism: 18, 26
- Butanoate metabolism: 18, 38
- Folate biosynthesis: 16, 12
- Citrate cycle (TCA cycle): 15, 24
- Fructose and mannose metabolism: 14, 13
- Lysine biosynthesis: 14, 20
- Terpenoid backbone biosynthesis: 14, 19
- Histidine metabolism: 14, 15
- One carbon pool by folate: 13, 11
- Sesquiterpenoid and triterpenoid biosynthesis: 13, 4
- Phenylalanine metabolism: 12, 24
- Riboflavin metabolism: 12, 11
- Benzoate degradation: 11, 27
- Biotin metabolism: 11, 7
- Ubiquinone and other terpenoid-quinone biosynthesis: 11, 16
- Biosynthesis of type II polyketide products: 10, 10
- Sulfur metabolism: 10, 16
- Glutathione metabolism: 10, 17
- Peptidoglycan biosynthesis: 10, 16
- Nitrogen metabolism: 10, 17
- Tryptophan metabolism: 10, 17
- beta-Alanine metabolism: 9, 23
- Starch and sucrose metabolism: 9, 22
- Vitamin B6 metabolism: 9, 11
- Ascorbate and aldarate metabolism: 8, 9
- Streptomycin biosynthesis: 8, 20
- Biosynthesis of unsaturated fatty acids: 8, 17
- Thiamine metabolism: 8, 9
- Tyrosine metabolism: 7, 11
- Lysine degradation: 7, 11
- D-Glutamine and D-glutamate metabolism: 6, 9
- Biosynthesis of type II polyketide backbone: 5, 4
- Taurine and hypotaurine metabolism: 5, 6
- C5-Branched dibasic acid metabolism: 5, 7
- Styrene degradation: 4, 3
- Synthesis and degradation of ketone bodies: 4, 9
- Polyketide sugar unit biosynthesis: 4, 5
- Cyanoamino acid metabolism: 3, 2
- Biosynthesis of vancomycin group antibiotics: 3, 4
- Butirosin and neomycin biosynthesis: 3, 10
- Lipoic acid metabolism: 3, 2
- Glucosinolate biosynthesis: 3, 2
- Dioxin degradation: 3, 6
- D-Alanine metabolism: 2, 2
- Caprolactam degradation: 2, 7
- Polycyclic aromatic hydrocarbon degradation: 2, 3
- Aminobenzoate degradation: 2, 3
- Tropane, piperidine and pyridine alkaloid biosynthesis: 2, 6
- Novobiocin biosynthesis: 2, 7
- Xylene degradation: 2, 5
- Steroid biosynthesis: 2, 0
- Chloroalkane and chloroalkene degradation: 1, 1
- Atrazine degradation: 1, 4
- Tetracycline biosynthesis: 1, 6
- Aflatoxin biosynthesis: 1, 6
- Benzoxazinoid biosynthesis: 1, 2
- Isoquinoline alkaloid biosynthesis: 1, 5
- Naphthalene degradation: 1, 1
- Biosynthesis of siderophore group nonribosomal peptides: 1, 1
- Toluene degradation: 1, 0
- Carotenoid biosynthesis: 1, 0

Biomass reaction S. coelicolor biomass objective function - with 75.7 GAM estimate: 0.004309 10-Formyltetrahydrofolate + 0.019494 1,5-Diaminopentane + 0.011698 [2Fe-2S] iron-sulfur cluster + 0.005849 [4Fe-4S] iron-sulfur cluster + 0.004431 5-Methyltetrahydrofolate + 0.001286 Adenosylcobalamin + 0.60978 L-Alanine + 0.005085 S-Adenosyl-L-methionine + 0.10195 L-Arginine + 0.18343 L-Asparagine + 0.18599 L-Aspartate + 75.8105 ATP + 0.001282 bis-molybdopterin guanine dinucleotide + 0.008349 Biotin + 0.004952 Calcium + 0.004952 Chloride + 9.8e-05 cardiolipin (tetratetradecanoyl, n-C14:0) + 6.1e-05 cardiolipin (tetrapentadecanoyl, n-C15:0) + 0.001116 cardiolipin (tetrahexadecanoyl, n-C16:0) + 0.000287 cardiolipin (tetrahexadec-9-enoyl, n-C16:1) + 0.001055 cardiolipin (ante-isotetrapentadecanoyl, ante-iso-C15:0) + 0.00097 cardiolipin (ante-isotetraheptadecanoyl, ante-iso-C17:0) + 0.000213 cardiolipin (isotetratetradecanoyl, iso-C14:0) + 0.00061 cardiolipin (isotetrapentadecanoyl, iso-C15:0) + 0.001238 cardiolipin (isotetrahexadecanoyl, iso-C16:0) + 0.000451 cardiolipin (isotetraheptadecanoyl, iso-C17:0) + 0.00266 Coenzyme A + 2.4e-05 Co2+ + 0.13226 CTP + 0.000674 Cu2+ + 0.08069 L-Cysteine + 0.016297 dATP + 0.042326 dCTP + 0.016297 dGTP + 0.042326 dTTP + 0.002592 Flavin adenine dinucleotide oxidized + 0.006388 Fe2+ + 0.007428 Fe3+ + 0.1418 L-Glutamine + 0.25085 L-Glutamate + 0.55317 Glycine + 0.154187 Glycogen + 0.003536 glycerol teichoic acid (n=25), unlinked, unsubstituted + 0.003536 glycerol teichoic acid (n=25), unlinked, D-ala substituted + 0.003536 glycerol teichoic acid (n=25), unlinked, glucose substituted + 0.10035 GTP + 71.6244 H2O + 0.002387 Heme A + 0.002427 Heme O + 0.07991 L-Histidine + 0.24831 L-Isoleucine + 0.18569 potassium + 0.13981 L-Leucine + 0.010787 Protein N6-(lipoyl)lysine + 0.0708 L-Lysine + 0.12059 L-Methionine + 0.008253 magnesium + 0.00446 5,10-Methylenetetrahydrofolate + 0.000658 Mn2+ + 7e-06 Molybdate + 0.00235 molybdopterin guanine dinucleotide + 0.00258 Menaquinol 9 + 0.004185 mycothiol (reduced) + 0.02984 two linked disacharide tetrapeptide murein units (uncrosslinked, middle of chain) + 0.030136 two disacharide linked murein units, tetrapeptide corsslinked tetrapeptide (A2pm->D-ala) (middle of chain) + 0.003066 Nicotinamide adenine dinucleotide + 0.003062 Nicotinamide adenine dinucleotide - reduced + 0.002744 Nicotinamide adenine dinucleotide phosphate + 0.00274 Nicotinamide adenine dinucleotide phosphate - reduced + 0.012379 Ammonium + 0.000307 nickel + 6.8e-05 1,2-ditetradecanoyl-sn-glycerol 3-phosphate + 4.2e-05 1,2-dipentadecanoyl-sn-glycerol 3-phosphate + 0.000778 1,2-dihexadecanoyl-sn-glycerol 3-phosphate + 0.0002 1,2-dihexadec-9-enoyl-sn-glycerol 3-phosphate + 0.000735 1,2-diante-isopentadecanoyl-sn-glycerol 3-phosphate + 0.000676 1,2-diante-isoheptadecanoyl-sn-glycerol 3-phosphate + 0.000149 1,2-diisotetradecanoyl-sn-glycerol 3-phosphate + 0.000425 1,2-diisopentadecanoyl-sn-glycerol 3-phosphate + 0.000863 1,2-diisohexadecanoyl-sn-glycerol 3-phosphate + 0.000314 1,2-diisoheptadecanoyl-sn-glycerol 3-phosphate + 0.000349 phosphatidylethanolamine (ditetradecanoyl, n-C14:0) + 0.000218 phosphatidylethanolamine (dipentadecanoyl, n-C15:0) + 0.003997 phosphatidylethanolamine (dihexadecanoyl, n-C16:0) + 0.001026 phosphatidylethanolamine (dihexadec-9enoyl, n-C16:1) + 0.003778 phosphatidylethanolamine (diante-isopentadecanoyl, ante-iso-C15:0) + 0.003472 phosphatidylethanolamine (diante-isoheptadecanoyl, ante-iso-C17:0) + 0.000764 phosphatidylethanolamine (diisotetradecanoyl, iso-C14:0) + 0.002184 phosphatidylethanolamine (diisopentadecanoyl, iso-C15:0) + 0.004433 phosphatidylethanolamine (diisohexadecanoyl, iso-C16:0) + 0.001616 phosphatidylethanolamine (diisoheptadecanoyl, iso-C17:0) + 0.13521 L-Phenylalanine + 0.003306 Protoheme + 2.7e-05 phosphatidylinositol (ditetradecanoyl, n-C14:0) + 1.7e-05 phosphatidylinositol (dipentadecanoyl, n-C15:0) + 0.00031 phosphatidylinositol (dihexadecanoyl, n-C16:0) + 8e-05 phosphatidylinositol (dihexadec-9enoyl, n-C16:1) + 0.000293 phosphatidylinositol (diante-isopentadecanoyl, ante-iso-C15:0) + 0.000269 phosphatidylinositol (diante-isoheptadecanoyl, ante-iso-C17:0) + 5.9e-05 phosphatidylinositol (diisotetradecanoyl, iso-C14:0) + 0.000169 phosphatidylinositol (diisopentadecanoyl, iso-C15:0) + 0.000344 phosphatidylinositol (diisohexadecanoyl, iso-C16:0) + 0.000125 phosphatidylinositol (diisoheptadecanoyl, iso-C17:0) + 0.37332 L-Proline + 0.022527 Putrescine + 0.008287 Pyridoxal 5'-phosphate + 0.005397 Riboflavin + 0.21339 L-Serine + 0.002236 Siroheme + 0.004126 Sulfate + 0.013699 Spermidine + 0.009842 Spermine + 0.000364 Triacylglycerol (tritetradecanoyl, n-C14:0) + 0.000227 Triacylglycerol (tripentadecanoyl, n-C15:0) + 0.00416 Triacylglycerol (trihexadecanoyl, n-C16:0) + 0.001068 Triacylglycerol (trihexadec-9-enoyl, n-C16:1) + 0.003933 Triacylglycerol (triante-isopentadecanoyl, ante-iso-C15:0) + 0.003614 Triacylglycerol (triante-isoheptadecanoyl, ante-iso-C17:0) + 0.000796 Triacylglycerol (triisotetradecanoyl, iso-C14:0) + 0.002273 Triacylglycerol (triisopentadecanoyl, iso-C15:0) + 0.004614 Triacylglycerol (triisohexadecanoyl, iso-C16:0) + 0.001682 Triacylglycerol (triisoheptadecanoyl, iso-C17:0) + 0.004581 5,6,7,8-Tetrahydrofolate + 0.00481 Thiamine diphosphate + 0.26691 L-Threonine + 0.087643 Trehalose + 0.03275 L-Tryptophan + 0.06539 L-Tyrosine + 0.083227 UDP-N-acetyl-D-glucosamine + 0.002198 Undecaprenyl diphosphate + 0.166453 UDPgalactose + 0.17554 UTP + 0.22152 L-Valine + 0.000324 Zinc => 75.7 ADP + 76.5855 H+ + 75.7 Phosphate + 0.635847 Diphosphate + 0.24968 UDP

Biomass reaction S. coelicolor biomass function with AA replaced by tRNA-AA: 0.004309 10-Formyltetrahydrofolate + 0.019494 1,5-Diaminopentane + 0.011698 [2Fe-2S] iron-sulfur cluster + 0.005849 [4Fe-4S] iron-sulfur cluster + 0.004431 5-Methyltetrahydrofolate + 0.001286 Adenosylcobalamin + 0.60978 L-Alanyl-tRNA(Ala) + 0.005085 S-Adenosyl-L-methionine + 0.10195 L-Arginyl-tRNA(Arg) + 0.18343 L-Asparaginyl-tRNA(Asn) + 0.18599 L-Aspartyl-tRNA(Asp) + 71.7349 ATP + 0.001282 bis-molybdopterin guanine dinucleotide + 0.008349 Biotin + 0.004952 Calcium + 0.004952 Chloride + 9.8e-05 cardiolipin (tetratetradecanoyl, n-C14:0) + 6.1e-05 cardiolipin (tetrapentadecanoyl, n-C15:0) + 0.001116 cardiolipin (tetrahexadecanoyl, n-C16:0) + 0.000287 cardiolipin (tetrahexadec-9-enoyl, n-C16:1) + 0.001055 cardiolipin (ante-isotetrapentadecanoyl, ante-iso-C15:0) + 0.00097 cardiolipin (ante-isotetraheptadecanoyl, ante-iso-C17:0) + 0.000213 cardiolipin (isotetratetradecanoyl, iso-C14:0) + 0.00061 cardiolipin (isotetrapentadecanoyl, iso-C15:0) + 0.001238 cardiolipin (isotetrahexadecanoyl, iso-C16:0) + 0.000451 cardiolipin (isotetraheptadecanoyl, iso-C17:0) + 0.00266 Coenzyme A + 2.4e-05 Co2+ + 0.13226 CTP + 0.000674 Cu2+ + 0.08069 L-Cysteinyl-tRNA(Cys) + 0.016297 dATP + 0.042326 dCTP + 0.016297 dGTP + 0.042326 dTTP + 0.002592 Flavin adenine dinucleotide oxidized + 0.006388 Fe2+ + 0.007428 Fe3+ + 0.1418 L-Glutaminyl-tRNA(Gln) + 0.25085 L-Glutamyl-tRNA(Glu) + 0.154187 Glycogen + 0.55317 Glycyl-tRNA(Gly) + 0.003536 glycerol teichoic acid (n=25), unlinked, unsubstituted + 0.003536 glycerol teichoic acid (n=25), unlinked, D-ala substituted + 0.003536 glycerol teichoic acid (n=25), unlinked, glucose substituted + 0.10035 GTP + 67.5489 H2O + 0.002387 Heme A + 0.002427 Heme O + 0.07991 L-Histidyl-tRNA(His) + 0.24831 L-Isoleucyl-tRNA(Ile) + 0.18569 potassium + 0.13981 L-Leucyl-tRNA(Leu) + 0.010787 Protein N6-(lipoyl)lysine + 0.0708 L-Lysine-tRNA (Lys) + 0.12059 L-Methionyl-tRNA (Met) + 0.008253 magnesium + 0.00446 5,10-Methylenetetrahydrofolate + 0.000658 Mn2+ + 7e-06 Molybdate + 0.00235 molybdopterin guanine dinucleotide + 0.00258 Menaquinol 9 + 0.004185 mycothiol (reduced) + 0.02984 two linked disacharide tetrapeptide murein units (uncrosslinked, middle of chain) + 0.030136 two disacharide linked murein units, tetrapeptide corsslinked tetrapeptide (A2pm->D-ala) (middle of chain) + 0.003066 Nicotinamide adenine dinucleotide + 0.003062 Nicotinamide adenine dinucleotide - reduced + 0.002744 Nicotinamide adenine dinucleotide phosphate + 0.00274 Nicotinamide adenine dinucleotide phosphate - reduced + 0.012379 Ammonium + 0.000307 nickel + 6.8e-05 1,2-ditetradecanoyl-sn-glycerol 3-phosphate + 4.2e-05 1,2-dipentadecanoyl-sn-glycerol 3-phosphate + 0.000778 1,2-dihexadecanoyl-sn-glycerol 3-phosphate + 0.0002 1,2-dihexadec-9-enoyl-sn-glycerol 3-phosphate + 0.000735 1,2-diante-isopentadecanoyl-sn-glycerol 3-phosphate + 0.000676 1,2-diante-isoheptadecanoyl-sn-glycerol 3-phosphate + 0.000149 1,2-diisotetradecanoyl-sn-glycerol 3-phosphate + 0.000425 1,2-diisopentadecanoyl-sn-glycerol 3-phosphate + 0.000863 1,2-diisohexadecanoyl-sn-glycerol 3-phosphate + 0.000314 1,2-diisoheptadecanoyl-sn-glycerol 3-phosphate + 0.000349 phosphatidylethanolamine (ditetradecanoyl, n-C14:0) + 0.000218 phosphatidylethanolamine (dipentadecanoyl, n-C15:0) + 0.003997 phosphatidylethanolamine (dihexadecanoyl, n-C16:0) + 0.001026 phosphatidylethanolamine (dihexadec-9enoyl, n-C16:1) + 0.003778 phosphatidylethanolamine (diante-isopentadecanoyl, ante-iso-C15:0) + 0.003472 phosphatidylethanolamine (diante-isoheptadecanoyl, ante-iso-C17:0) + 0.000764 phosphatidylethanolamine (diisotetradecanoyl, iso-C14:0) + 0.002184 phosphatidylethanolamine (diisopentadecanoyl, iso-C15:0) + 0.004433 phosphatidylethanolamine (diisohexadecanoyl, iso-C16:0) + 0.001616 phosphatidylethanolamine (diisoheptadecanoyl, iso-C17:0) + 0.003306 Protoheme + 0.13521 L-Phenylalanyl-tRNA(Phe) + 2.7e-05 phosphatidylinositol (ditetradecanoyl, n-C14:0) + 1.7e-05 phosphatidylinositol (dipentadecanoyl, n-C15:0) + 0.00031 phosphatidylinositol (dihexadecanoyl, n-C16:0) + 8e-05 phosphatidylinositol (dihexadec-9enoyl, n-C16:1) + 0.000293 phosphatidylinositol (diante-isopentadecanoyl, ante-iso-C15:0) + 0.000269 phosphatidylinositol (diante-isoheptadecanoyl, ante-iso-C17:0) + 5.9e-05 phosphatidylinositol (diisotetradecanoyl, iso-C14:0) + 0.000169 phosphatidylinositol (diisopentadecanoyl, iso-C15:0) + 0.000344 phosphatidylinositol (diisohexadecanoyl, iso-C16:0) + 0.000125 phosphatidylinositol (diisoheptadecanoyl, iso-C17:0) + 0.37332 L-Prolyl-tRNA(Pro) + 0.022527 Putrescine + 0.008287 Pyridoxal 5'-phosphate + 0.005397 Riboflavin + 0.21339 L-Seryl-tRNA(Ser) + 0.002236 Siroheme + 0.004126 Sulfate + 0.013699 Spermidine + 0.009842 Spermine + 0.000364 Triacylglycerol (tritetradecanoyl, n-C14:0) + 0.000227 Triacylglycerol (tripentadecanoyl, n-C15:0) + 0.00416 Triacylglycerol (trihexadecanoyl, n-C16:0) + 0.001068 Triacylglycerol (trihexadec-9-enoyl, n-C16:1) + 0.003933 Triacylglycerol (triante-isopentadecanoyl, ante-iso-C15:0) + 0.003614 Triacylglycerol (triante-isoheptadecanoyl, ante-iso-C17:0) + 0.000796 Triacylglycerol (triisotetradecanoyl, iso-C14:0) + 0.002273 Triacylglycerol (triisopentadecanoyl, iso-C15:0) + 0.004614 Triacylglycerol (triisohexadecanoyl, iso-C16:0) + 0.001682 Triacylglycerol (triisoheptadecanoyl, iso-C17:0) + 0.004581 5,6,7,8-Tetrahydrofolate + 0.00481 Thiamine diphosphate + 0.26691 L-Threonyl-tRNA(Thr) + 0.087643 Trehalose + 0.03275 L-Tryptophanyl-tRNA(Trp) + 0.06539 L-Tyrosyl-tRNA(Tyr) + 0.083227 UDP-N-acetyl-D-glucosamine + 0.002198 Undecaprenyl diphosphate + 0.166453 UDPgalactose + 0.17554 UTP + 0.22152 L-Valyl-tRNA(Val) + 0.000324 Zinc => 71.6244 ADP + 72.51 H+ + 71.6244 Phosphate + 0.635847 Diphosphate + 0.60978 tRNA(Ala) + 0.10195 tRNA(Arg) + 0.18343 tRNA(Asn) + 0.18599 tRNA(Asp) + 0.08069 tRNA(Cys) + 0.1418 tRNA(Gln) + 0.25085 tRNA (Glu) + 0.55317 tRNA(Gly) + 0.07991 tRNA(His) + 0.24831 tRNA(Ile) + 0.13981 tRNA(Leu) + 0.0708 tRNA(Lys) + 0.12059 tRNA(Met) + 0.13521 tRNA(Phe) + 0.37332 tRNA(Pro) + 0.21339 tRNA(Ser) + 0.26691 tRNA(Thr) + 0.03275 tRNA(Trp) + 0.06539 tRNA(Tyr) + 0.22152 tRNA(Val) + 0.24968 UDP